Compound: (Z)-2-Methyl-5-isopropylhexa-2,5-dienal
KEGG compound C04435
Also called: cis-2-Methyl-5-isopropylhexa-2,5-dienal

## Properties
Formula: C10H16O
Exact mass: 152.1201
Mol weight: 152.23

## Reactions
alpha-Pinene-oxide <=> (Z)-2-Methyl-5-isopropylhexa-2,5-dienal (R04040, EC 5.5.1.10)
(Z)-2-Methyl-5-isopropylhexa-2,5-dienal + NAD+ + H2O <=> cis-2-Methyl-5-isopropylhexa-2,5-dienoic acid + NADH + H+ (R06407, EC 1.2.1.-)

## Pathways
Pinene, camphor and geraniol degradation (map00907)

## Classification
Lipids > PR  Prenol lipids > PR01 Isoprenoids > PR0102 C10 isoprenoids (monoterpenes) > PR010202 Irregular acyclic monoterpenoids

## Cross-references
CAS: 112164-19-9
PubChem: 7066
ChEBI: 17546
LIPIDMAPS: LMPR0102020001
J-GLOBAL: J1.871.103F
